hyodeoxycholic acid
Mus musculus, Comparative Toxicogenomics Database, MeSH C010471

Interactions in context:
- AHR gene mutant form results in increased secretion of hyodeoxycholic acid (PMID 32679164)
- HSD11B1 gene mutant form results in increased abundance of hyodeoxycholic acid (PMID 25061560)

Effects on cell and tissue processes:
- [Chlorpromazine results in increased bile acid and bile salt transport] which results in increased uptake of hyodeoxycholic acid, in Liver (PMID 35708773)
- [Cyclosporine affects bile acid and bile salt transport] which results in increased uptake of hyodeoxycholic acid, in Liver (PMID 35708773)
- [Glyburide affects bile acid and bile salt transport] which results in increased uptake of hyodeoxycholic acid, in Liver (PMID 35708773)
- [Dexamethasone affects bile acid biosynthetic process] which results in decreased abundance of hyodeoxycholic acid, in Liver (PMID 29222744)
- [Dexamethasone affects bile acid biosynthetic process] which results in increased abundance of hyodeoxycholic acid, in Ileum (PMID 29222744)
- [[Dexamethasone co-treated with Ibuprofen] affects bile acid biosynthetic process] which results in decreased abundance of hyodeoxycholic acid, in Liver (PMID 29222744)
- [[Dexamethasone co-treated with Ibuprofen] affects bile acid biosynthetic process] which results in increased abundance of hyodeoxycholic acid, in Ileum (PMID 29222744)
- [beta-hexachlorocyclohexane affects bile acid metabolic process] which results in increased abundance of hyodeoxycholic acid, in Gallbladder (PMID 28392238)
- [[triptolide co-treated with Lipopolysaccharides] results in increased bile acid metabolic process] which results in increased abundance of hyodeoxycholic acid, in Serum (PMID 36328986)
- [[tris(chloroethyl)phosphate affects bile acid metabolic process] which affects the abundance of Bile Acids and Salts] which results in decreased abundance of hyodeoxycholic acid, in Liver (PMID 35780845)
- [Dietary Fats results in decreased regulation of bile acid metabolic process] which results in increased abundance of hyodeoxycholic acid, in Liver (PMID 29382564)
- [Methamphetamine results in decreased regulation of bile acid metabolic process] which results in decreased abundance of hyodeoxycholic acid, in Cecum (PMID 35688268)
- obeticholic acid inhibits the reaction [[Methamphetamine results in decreased regulation of bile acid metabolic process] which results in decreased abundance of hyodeoxycholic acid], in Cecum (PMID 35688268)
- [obeticholic acid results in decreased regulation of bile acid metabolic process] which results in increased abundance of hyodeoxycholic acid, in Cecum (PMID 35688268)
- [Polystyrenes affects regulation of bile acid metabolic process] which results in increased abundance of hyodeoxycholic acid, in Liver (PMID 38291899)
- Streptozocin inhibits the reaction [[Dietary Fats results in decreased regulation of bile acid metabolic process] which results in increased abundance of hyodeoxycholic acid], in Liver (PMID 29382564)
